Akt-RSK-S6-kinase Signaling Networks Activated by Oncogenic Receptor Tyrosine Kinases
Akt-RSK-S6-kinase Signaling Networks Activated by Oncogenic Receptor Tyrosine Kinases. Albrecht Moritz, et al. Sci Signal. ;3(136):ra64-ra64. PMC3137639, Figure 5

Proteins inhibited by two or more RTKIs and the indicated pathway inhibitor(s) are grouped by protein function. Color coding indicates sensitivity to pathway inhibitor.

Possible Homo sapiens genes, matched automatically to the figure's text: EGFR, PDGFRA, MTOR, SLC20A2, CCT2, EPHA2, SLC9A1, DNAJC2, UBR4, FGFR2, SGTA, UBXN4, SEMA4B, TSC2, ARHGAP19, RICTOR, REPS1, ARHGEF12, CD2AP, CABLES1, GOLGA4, STX12, FRS2, LMO7, NDRG1, STX7, TBC1D1, IRS1, TBC1D4, DSP, AKT1S1, SVIL, BAD, KIF21A, PPP1R12A, NDRG2, NDRG3, WNK1, TCF3, FOXO3, PANK2, LARP1, PKD2, GTF3C1, BRD1, PFKFB2, MEPCE, IWS1, SP100, OXR1, RPS6, BRD2, TAF3, GSK3A, EIF4ENIF1, TCF12, GSK3B, EDC3
